Caption: Effects of dietary compounds on extrinsic and intrinsic pathways of apoptosis. The extrinsic pathway is triggered by death receptors and involves activation of the initiator caspase-8, which directly activates caspase-3 causing apoptosis. The intrinsic pathway is activated by different apoptotic stimuli that lead to release of cytochrome c from mitochondria and activation of caspase-9. The endoplasmic reticulum is triggered by stress and stimulates mitochondria to release cytochrome c and cause DNA damage. Many dietary agents affect molecules at several steps to initiate removal of unwanted cells by inducing apoptosis. EGCG is known to affect both the intrinsic as well as the extrinsic pathways and induces apoptosis in many cancer types.
Paper: Apoptosis and autophagy induction as mechanism of cancer prevention by naturally occurring dietary agents. Eiman Mukhtar, et al. Curr Drug Targets. ;13(14):1831-1841. PMC3764647, F1
Pathway figure: Dietary compounds on extrinsic and intrinsic pathways of apoptosis
